Rad6-Rad18-dependent and Rad51-, Rad52-, and Rad54-dependent pathways for replication of UV-damaged DNA in yeast
Requirement of RAD52 Group Genes for Postreplication Repair of UV-Damaged DNA in Saccharomyces cerevisiae . Venkateswarlu Gangavarapu, et al. Mol Cell Biol. 2007 Nov;27(21):7758-7764. PMC2169055, F5

Rad6-Rad18-dependent and Rad51-, Rad52-, and Rad54-dependent pathways for replication of UV-damaged DNA in yeast. It is proposed (see text for details) that Rad5-mediated PRR is restricted to the leading strand and that Rad proteins 51, 52, and 54, which are also likely to involve the other proteins that function with this group, such as Rad55 and Rad57, promote lesion bypass on the lagging strand. Further, it is suggested that both of the PRR pathways utilize nonrecombinational means that involve fork regression and template switching mediated by Rad5 () and the SDSA pathway, in which the Rad51-coated ss nucleoprotein filament formed on the strand with the 3′-OH terminus from the gapped region on the lagging strand invades the duplex on the leading strand side, and this is followed by D-loop formation, synthesis, and reannealing reactions (, ).

Text mining of the figure suggests these Homo sapiens genes: RRAD, POLN, PCNA, FUS, PLXNA3
